# Fgfr2 (fibroblast growth factor receptor 2)

Organism: Mus musculus
Source: PhosphoSitePlus regulatory sites

Modified sites with a known effect (1):
- Y769 phosphorylation: TLTTNEEyLDLTQPL | function: molecular association, regulation; protein conformation | protein binding: PLCG1 (induced) | PMID 26687682

Protein type: EC 2.7.10.1; KINASE; Kinase, protein; Membrane protein, integral; Oncoprotein; Protein kinase, TK; Protein kinase, tyrosine (receptor)
UniProt: P21803
